RPTN (Homo sapiens): relations recorded in Comparative Toxicogenomics Database
This database curates links between chemicals and genes. Its gene-to-gene pairs are inferred by rule, often only because both genes are linked to the same chemical, so the cited papers may not show a direct effect.

RPTN is affected by 2,3,7,8-tetrachlorodibenzodioxine [PMID 21835898, 23152189]; Arsenic [PMID 32525701]; CGP 52608 [PMID 28238834]; Lactic Acid [PMID 30851411]; aflatoxin B1 [PMID 27153756]; all-trans-retinoic acid [PMID 25240866]; avobenzone [PMID 31016361]; benzo[a]pyrene [PMID 27901495]; dipotassium bis[mu-tartrato(4-)]diantimonate(2-) trihydrate [PMID 28713220]; hydroquinone [PMID 25240866, 31256213]; nickel atom [PMID 14575637, 24768652, 25583101]; sodium arsenite [PMID 28713220, 37682722]; sodium dodecyl sulfate [PMID 25240866, 31734321]; trichostatin A [PMID 14575637].
RPTN is in a complex with RORA.